SLC27A4 (Long-chain fatty acid transport protein 4, Q6P1M0), Homo sapiens

Lipid metabolism enzyme curated in SwissLipids (SLP:000000451). Curated reactions: 5.

1. CoA + ATP + hexadecanoate => hexadecanoyl-CoA + diphosphate + AMP (RHEA:30752)
2. ATP + (E)-hexadec-2-enoate + CoA => AMP + (2E)-hexadecenoyl-CoA + diphosphate (RHEA:36140)
3. (9Z,12Z)-octadecadienoate => (9Z,12Z)-octadecadienoate (RHEA:45265)
4. hexadecanoate => hexadecanoate (RHEA:45257)
5. (9Z)-octadecenoate => (9Z)-octadecenoate (RHEA:33656)